# IHF regulon

Organism: Pseudomonas putida
Source: CollecTF

Activated targets (5):
Operon pWWO_p094 to pWWO_p098
  - pWWO_p094: site AATCAATAATTTA at NC_003350.1:75468-75480, Beta-gal reporter assay, Site directed mutagenesis, UV footprinting, Visual sequence inspection, PMID 21958188; site TTTTTTACAAAGAAAATCAATAATTTA at NC_003350.1:75468-75494, Beta-gal reporter assay, UV footprinting, PMID 11694511
  - pWWO_p095
  - pWWO_p096
  - pWWO_p097
  - pWWO_p098

Regulator gene: P0A126
